Reaction: diphosphate + 3 H(+) + 15-cis-4,4'-diapophytoene = Presqualene diphosphate
Mass and charge balanced.
Compounds:
- diphosphate (MNXM11; chebi:33019), HO7P2, charge -3, SMILES [H]OP(=O)([O-])OP(=O)([O-])[O-]
- H(+) (MNXM1; mnx:PROTON), H, charge 1, SMILES [H+]
- 15-cis-4,4'-diapophytoene (MNXM728147; chebi:62738), C30H48, charge 0, SMILES CC(C)=CCC/C(C)=C/CC/C(C)=C/C=C\C=C(/C)CC/C=C(\C)CCC=C(C)C
- Presqualene diphosphate (MNXM738582; keggC:C03428), C30H52O7P2, charge 0, SMILES CC(C)=CCC/C(C)=C/CC/C(C)=C/[C@@H]1[C@@H](COP(=O)(O)OP(=O)(O)O)[C@]1(C)CC/C=C(\C)CCC=C(C)C

The same reaction in each source database:
- KEGG: Presqualene diphosphate <=> 4,4'-Diapophytoene + Diphosphate

Names: presqualene-diphosphate diphosphate-lyase (15-cis-4,4'-diapophytoene-forming); 4,4'-diapophytoene synthase
EC numbers: 2.5.1.96 (4,4'-diapophytoene synthase)
Source identifiers: KEGG R09793
MetaNetX MNXR150630
